MIR30A (Homo sapiens): relations recorded in Comparative Toxicogenomics Database
This database curates links between chemicals and genes. Its gene-to-gene pairs are inferred by rule, often only because both genes are linked to the same chemical, so the cited papers may not show a direct effect.

MIR30A controls expression of ACTA2 [PMID 37543170]; CDH1 [PMID 37543170]; SNAI1 [PMID 37543170]; VIM [PMID 37543170].
MIR30A is affected by 2,3,7,8-tetrachlorodibenzodioxine [PMID 30096437]; Arsenic Trioxide [PMID 21175813]; Resveratrol [PMID 20637737]; all-trans-retinoic acid [PMID 23284745]; arecoline [PMID 21750350]; barium(0) [PMID 27506416]; cadmium dichloride [PMID 30998937, 35183672]; chenodeoxycholic acid [PMID 27174168]; curcumin [PMID 29723631]; cyclosporin A [PMID 27989131]; hydrogen peroxide [PMID 26339600]; isoprene [PMID 31765140]; mibolerone [PMID 25846647]; paracetamol [PMID 25359176, 27397436, 28545106]; perfluorooctanoic acid [PMID 25868421]; silicon dioxide [PMID 37543170]; sodium arsenite [PMID 28972549, 29207610, 34032870].